Glycine regulon
Mycobacterium tuberculosis H37Rv, RegPrecise 3

Biological process: Glycine metabolism
Effector: Glycine
Regulator family: RF00504
Regulog: Glycine - Mycobacteriaceae
Regulator type: RNA regulatory element
Size: 3 genes in 2 operons
Method: comparative genomics reconstruction; positions are relative to the first gene's start codon

Regulated operons:
Operon gcvB
  Element: GCTCTAGTGCGGGAG... at -263 (score 53.7); ACGATGCCTCTGGAA... at -167 (score 38.9)
  gcvB (Rv1832): Glycine dehydrogenase [decarboxylating] (glycine cleavage system P protein) (EC 1.4.4.2)
Operon glyA2-sdaA
  Element: CTGACGCGATGTGGG... at -399 (score 50.5); CCGAGGCAACTCTGG... at -312 (score 31.3)
  glyA2 (Rv0070c): Serine hydroxymethyltransferase (EC 2.1.2.1)
  sdaA (Rv0069c): L-serine dehydratase (EC 4.3.1.17)
